MNXR183411: S-adenosyl-L-methionine:L-histidine-[translation elongation factor 2] 2-[(3S)-3-amino-3-carboxypropyl]transferase

Reaction: S-methyl-5'-thioadenosine + 2-(3-amino-3-carboxypropyl)-L-histidine = S-adenosyl-L-methionine + Protein histidine
Not balanced or not checked.
Compounds:
- S-methyl-5'-thioadenosine (MNXM1101977; chebi:17509), C11H15N5O3S, charge 0, SMILES CSC[C@H]1O[C@@H](N2C=NC3=C2N=CN=C3N)[C@H](O)[C@@H]1O
- 2-(3-amino-3-carboxypropyl)-L-histidine (MNXM3804; chebi:17144), C10H16N4O4, charge 0, SMILES NC(CCC1=NC=C(C[C@H](N)C(=O)O)N1)C(=O)O
- S-adenosyl-L-methionine (MNXM1363767; chebi:59789), C15H23N6O5S, charge 1, SMILES C[S+](CC[C@H]([NH3+])C(=O)[O-])C[C@H]1O[C@@H](N2C=NC3=C2N=CN=C3N)[C@H](O)[C@@H]1O
- Protein histidine (MNXM3704; keggC:C00615), C7H8N4O2*2, charge 0, SMILES [*]NC(=O)[C@H](CC1=CNC=N1)NC([*])=O
EC numbers: 2.5.1.108 (2-(3-amino-3-carboxypropyl)histidine synthase)

The same reaction in each source database:
- ModelSEED rxn40249 (S-adenosyl-L-methionine:L-histidine-[translation elongation factor 2] 2-[(3S)-3-amino-3-carboxypropyl]transferase): S-Adenosyl-L-methionine + Protein histidine = H+ + 5-Methylthioadenosine + 2-(3-Carboxy-3-aminopropyl)-L-histidine
